Prkca, protein kinase C, alpha (Mus musculus)

Lipid-related gene in the LIPID MAPS Proteome Database (LMP000331). Gene ID 18750. UniProt P20444.

Synonyms: AI875142; Pkca
Alternate names: protein kinase C alpha type; PKC-A; PKC-alpha; protein kinase c-alpha
Map Location: 11 E1 11 70.8 cM
EC Number: 2.7.11.13
Catalytic Activity: ATP + a protein = ADP + a phosphoprotein.
Cofactor: Name=Ca(2+); Xref=ChEBI:CHEBI:29108; Evidence={ECO:0000250}; Note=Binds 3 Ca(2+) ions per subunit. The ions are bound to the C2 domain. {ECO:0000250};
Disease: Note=Expression of the mutant form UV25 causes malignant transformation of cells.
Enzyme Regulation: Classical (or conventional) PKCs (PRKCA, PRKCB and PRKCG) are activated by calcium and diacylglycerol (DAG) in the presence of phosphatidylserine. Three specific sites; Thr-497 (activation loop of the kinase domain), Thr-638 (turn motif) and Ser-657 (hydrophobic region), need to be phosphorylated for its full activation.
Function: Calcium-activated, phospholipid- and diacylglycerol (DAG)-dependent serine/threonine-protein kinase that is involved in positive and negative regulation of cell proliferation, apoptosis, differentiation, migration and adhesion, cardiac hypertrophy, angiogenesis, platelet function and inflammation, by directly phosphorylating targets such as RAF1, BCL2, CSPG4, TNNT2/CTNT, or activating signaling cascades involving MAPK1/3 (ERK1/2) and RAP1GAP. Depending on the cell type, is involved in cell proliferation and cell growth arrest by positive and negative regulation of the cell cycle. Can promote cell growth by phosphorylating and activating RAF1, which mediates the activation of the MAPK/ERK signaling cascade, and/or by up-regulating CDKN1A, which facilitates active cyclin-dependent kinase (CDK) complex formation. In cells stimulated by the phorbol ester PMA, can trigger a cell cycle arrest program which is associated with the accumulation of the hyper-phosphorylated growth-suppressive form of RB1 and induction of the CDK inhibitors CDKN1A and CDKN1B. Depending on the cell type, exhibits anti-apoptotic function and protects cells from apoptosis by suppressing the p53/TP53-mediated activation of IGFBP3, or mediates anti-apoptotic action by phosphorylating BCL2. During macrophage differentiation induced by macrophage colony-stimulating factor (CSF1), is translocated to the nucleus and is associated with macrophage development. After wounding, translocates from focal contacts to lamellipodia and participates in the modulation of desmosomal adhesion. Plays a role in cell motility by phosphorylating CSPG4, which induces association of CSPG4 with extensive lamellipodia at the cell periphery and polarization of the cell accompanied by increases in cell motility. Negatively regulates myocardial contractility and positively regulates angiogenesis, platelet aggregation and thrombus formation in arteries. Mediates hypertrophic growth of neonatal cardiomyocytes, in part through a MAPK1/3 (ERK1/2)- dependent signaling pathway, and upon PMA treatment, is required to induce cardiomyocyte hypertrophy up to heart failure and death, by increasing protein synthesis, protein-DNA ratio and cell surface area. Regulates cardiomyocyte function by phosphorylating cardiac troponin T (TNNT2/CTNT), which induces significant reduction in actomyosin ATPase activity, myofilament calcium sensitivity and myocardial contractility. In angiogenesis, is required for full endothelial cell migration, adhesion to vitronectin (VTN), and vascular endothelial growth factor A (VEGFA)-dependent regulation of kinase activation and vascular tube formation. Involved in the stabilization of VEGFA mRNA at post-transcriptional level and mediates VEGFA-induced cell proliferation. In the regulation of calcium-induced platelet aggregation, mediates signals from the CD36/GP4 receptor for granule release, and activates the integrin heterodimer ITGA2B- ITGB3 through the RAP1GAP pathway for adhesion. During response to lipopolysaccharides (LPS), may regulate selective LPS-induced macrophage functions involved in host defense and inflammation. But in some inflammatory responses, may negatively regulate NF- kappa-B-induced genes, through IL1A-dependent induction of NF- kappa-B inhibitor alpha (NFKBIA/IKBA). Upon stimulation with 12-O- tetradecanoylphorbol-13-acetate (TPA), phosphorylates EIF4G1, which modulates EIF4G1 binding to MKNK1 and may be involved in the regulation of EIF4E phosphorylation. Phosphorylates KIT, leading to inhibition of KIT activity. Phosphorylates ATF2 which promotes cooperation between ATF2 and JUN, activating transcription. {ECO:0000269 PubMed:19147982, ECO:0000269 PubMed:8321321, ECO:0000269 PubMed:9508782}.
Similarity: Belongs to the protein kinase superfamily. AGC Ser/Thr protein kinase family. PKC subfamily. {ECO:0000305}.
Similarity: Contains 1 AGC-kinase C-terminal domain. {ECO:0000305}.
Similarity: Contains 1 C2 domain. {ECO:0000255 PROSITE- ProRule:PRU00041}.
Similarity: Contains 1 protein kinase domain. {ECO:0000255 PROSITE-ProRule:PRU00159}.
Similarity: Contains 2 phorbol-ester/DAG-type zinc fingers. {ECO:0000255 PROSITE-ProRule:PRU00226}.
Subcellular Location: Cytoplasm. Cell membrane; Peripheral membrane protein. Mitochondrion membrane {ECO:0000305}; Peripheral membrane protein {ECO:0000305}. Nucleus. Note=Translocated to the cell periphery upon tetradecanoyl phorbol acetate (TPA) treatment.
Subunit: Interacts with ADAP1/CENTA1, CSPG4 and PRKCABP. Binds to SDPR in the presence of phosphatidylserine (By similarity). Interacts with PICK1 (via PDZ domain) (By similarity). Interacts with TRIM41 (By similarity). Recruited in a circadian manner into a nuclear complex which also includes BMAL1 and GNB2L1/RACK1. {ECO:0000250, ECO:0000269 PubMed:20093473, ECO:0000269 PubMed:7844141}.
KEGG pathways: Adrenergic signaling in cardiomyocytes; Inflammatory mediator regulation of TRP channels; Oxytocin signaling pathway; Thyroid hormone signaling pathway
GO function: ATP binding (IEA); calcium-dependent protein kinase C activity (IDA); protein kinase C activity (IDA); protein serine/threonine kinase activity (IDA); zinc ion binding (IEA)
GO process: angiogenesis (IEA); cell adhesion (IEA); cellular calcium ion homeostasis (IMP); cellular response to carbohydrate stimulus (IDA); chondrocyte differentiation (IDA); inactivation of MAPK activity (IMP); induction of positive chemotaxis (IMP); intrinsic apoptotic signaling pathway (IMP); negative regulation of cell proliferation (IGI); negative regulation of glial cell apoptotic process (ISS); negative regulation of glucose import (IMP); negative regulation of insulin receptor signaling pathway (IMP); negative regulation of protein kinase activity (IMP); negative regulation of protein phosphorylation (IMP); neutrophil chemotaxis (IMP); peptidyl-serine autophosphorylation (IDA); positive regulation of ERK1 and ERK2 cascade (ISS); positive regulation of angiogenesis (ISS); positive regulation of cardiac muscle hypertrophy (ISS); positive regulation of cell adhesion (ISS); positive regulation of cell migration (ISS); positive regulation of dense core granule biogenesis (IMP); positive regulation of endothelial cell migration (ISS); positive regulation of endothelial cell proliferation (ISS); positive regulation of inflammatory response (IMP); positive regulation of lipopolysaccharide-mediated signaling pathway (ISS); positive regulation of macrophage differentiation (IMP); positive regulation of mitotic cell cycle (ISS); positive regulation of protein phosphorylation (IMP); protein phosphorylation (IDA); regulation of muscle contraction (IMP); regulation of peptidyl-tyrosine phosphorylation (IMP); regulation of platelet aggregation (IMP); regulation of the force of heart contraction (IMP)
GO component: apical part of cell (IDA); cytoplasm (IDA); dendrite (IDA); mitochondrion (IDA); neuronal cell body (IDA); nucleus (IDA); perinuclear region of cytoplasm (ISS); photoreceptor outer segment (IDA); plasma membrane (IDA)
Domains: AGC-kinase, C-terminal; C2 domain; Diacylglycerol/phorbol-ester binding; Protein kinase C, alpha/beta/gamma types; Protein kinase C-like, phorbol ester/diacylglycerol-binding domain; Protein kinase domain; Protein kinase, ATP binding site; Protein kinase, C-terminal; Protein kinase-like domain; Serine/threonine-protein kinase, active site; Serine/threonine/dual specificity protein kinase, catalytic domain